# alginate degradation locus of Cellulophaga lytica (PUL0051)

Experimentally studied polysaccharide utilization locus (dbCAN-PUL).
Substrate: alginate
Direction: degradation
Organism: Cellulophaga lytica
Genome: CP002534.1, 303130-314951
Loci: Celly_0292-Celly_0297
Evidence: sequence homology analysis, NMR, size-exclusion chromatography, clone and expression, recombinant protein expression, enzyme kinetic analysis
PMID: 29795267
CAZyme families: PL17_2|PL17,PL6|PL6_1
Paper: Ancient acquisition of "alginate utilization loci" by human gut microbiota. 29795267, Sci Rep. 2018 May 23;8(1):8075. doi: 10.1038/s41598-018-26104-1.

In bacteria from the phylum Bacteroidetes, the genes coding for enzymes involved in polysaccharide degradation are often colocalized and coregulated in so-called "polysaccharide utilization loci" (PULs). PULs dedicated to the degradation of marine polysaccharides (e.g. laminaran, ulvan, alginate and porphyran) have been characterized in marine bacteria. Interestingly, the gut microbiome of Japanese individuals acquired, by lateral transfer from marine bacteria, the genes involved in the breakdown of porphyran, the cell wall polysaccharide of the red seaweed used in maki. Sequence similarity analyses predict that the human gut microbiome also encodes enzymes for the degradation of alginate, the main cell wall polysaccharide of brown algae. We undertook the functional characterization of diverse polysaccharide lyases from family PL17, frequently found in marine bacteria as well as those of human gut bacteria. We demonstrate here that this family is polyspecific. Our phylogenetic analysis of family PL17 reveals that all alginate lyases, which have all the same specificity and mode of action, cluster together in a very distinct subfamily. The alginate lyases found in human gut bacteria group together in a single clade which is rooted deeply in the PL17 tree. These enzymes were found in PULs containing PL6 enzymes, which also clustered together in the phylogenetic tree of PL6. Together, biochemical and bioinformatics analyses suggest that acquisition of this system appears ancient and, because only traces of two successful transfers were detected upon inspection of PL6 and PL17 families, the pace of acquisition of marine polysaccharide degradation system is probably very slow.

Genes in order:

Celly_0292, 1-951 (-): transporter, TC 2.A.28.3.4
Celly_0293, 1108-1872 (+): exodeoxyribonuclease III Xth
Celly_0294, 2306-4633 (+): CAZyme, PL6 + PL6_1
Celly_0295, 4637-6901 (+): CAZyme, PL17_2 + PL17
Celly_0296, 7250-10351 (+): transporter, TC 1.B.14.6.1
Celly_0297, 10377-11822 (+): RagB/SusD domain-containing protein